A mathematical model

Component T
  values: T = 1000
  d(T)/dtime = lambda - (delta * T + gamma * T * v)
Component I
  values: I = 0.0001
  d(I)/dtime = gamma * T * v - (alpha * I + p * I * (z + w))
Component x
  values: x = 10
  d(x)/dtime = r * x * v * (1 - (x + y) / k) - (d * x + beta * x * v)
Component y
  values: y = 0
  d(y)/dtime = beta * x * v + r * y * v * (1 - (x + y) / k) - (a * y + p * y * (z + w))
Component v
  values: v = 0.0001
  d(v)/dtime = eta * (y + I) - u * v
Component w
  values: w = 0
  d(w)/dtime = 2 * rho * m_9 - (xi * w + phi * w)
Component m_9
  values: m_9 = 0
  d(m_9)/dtime = 2 * rho * m_8 - rho * m_9
Component m_8
  values: m_8 = 0
  d(m_8)/dtime = 2 * rho * m_7 - rho * m_8
Component m_7
  values: m_7 = 0
  d(m_7)/dtime = 2 * rho * m_6 - rho * m_7
Component m_6
  values: m_6 = 0
  d(m_6)/dtime = 2 * rho * m_5 - rho * m_6
Component m_5
  values: m_5 = 0
  d(m_5)/dtime = 2 * rho * m_4 - rho * m_5
Component m_4
  values: m_4 = 0
  d(m_4)/dtime = 2 * rho * m_3 - rho * m_4
Component m_3
  values: m_3 = 0
  d(m_3)/dtime = 2 * rho * m_2 - rho * m_3
Component m_2
  values: m_2 = 0
  d(m_2)/dtime = 2 * rho * m_1 - rho * m_2
Component m_1
  values: m_1 = 0
  d(m_1)/dtime = 2 * rho * m_0 - rho * m_1
Component m_0
  values: m_0 = 0.1
  d(m_0)/dtime = -rho * m_0
Component z
  values: z = 0
  d(z)/dtime = xi * w + c * x * (y + I) * z / (epsilon * x + 1) - b * z
Component model_parameters
  values: r = 1 first order rate constant, k = 10, d = 0.001 first order rate constant, beta = 0.3 first order rate constant, a = 0.2 first order rate constant, eta = 1 first order rate constant, u = 1 first order rate constant, alpha = 0.2 first order rate constant, gamma = 0.01 first order rate constant, delta = 0.01 first order rate constant, lambda = 1 first order rate constant, p = 45 first order rate constant, c = 1 first order rate constant, b = 0.1 first order rate constant, epsilon = 1, xi = 0.01 first order rate constant, rho = 0.3 first order rate constant, phi = 1.5 first order rate constant

This is Infection dynamics in HIV-specific CD4 T cells: Does a CD4 T cell boost benefit the host or the virus? (CellML model, repository ModelEngineering/ExplorerSB).

Publication: PMID 17379260

This CellML model is known to run in both PCEnv and COR to recreate the published results. The units have been checked and they are consistent. The published paper contains four different mathematical models. This particular CellML model represents the fourth model - which includes a description of the infectious spread of the virus amongst CD4+ T cells and incorporates alternative target cells which are do not react against HIV, such as T cells with other specificities and antigen presenting cells and it also describes CD8+ CTL dynamics during HIV infection.
ABSTRACT: Recent experimental data have shown that HIV-specific CD4 T cells provide a very important target for HIV replication. We use mathematical models to explore the effect of specific CD4 T cell infection on the dynamics of virus spread and immune responses. Infected CD4 T cells can provide antigen for their own stimulation. We show that such autocatalytic cell division can significantly enhance virus spread, and can also provide an additional reservoir for virus persistence during anti-viral drug therapy. In addition, the initial number of HIV-specific CD4 T cells is an important determinant of acute infection dynamics. A high initial number of HIV-specific CD4 T cells can lead to a sudden and fast drop of the population of HIV-specific CD4 T cells which results quickly in their extinction. On the other hand, a low initial number of HIV-specific CD4 T cells can lead to a prolonged persistence of HIV-specific CD4 T cell help at higher levels. The model suggests that boosting the population of HIV-specific CD4 T cells can increase the amount of virus-induced immune impairment, lead to less efficient anti-viral effector responses, and thus speed up disease progression, especially if effector responses such as CTL have not been sufficiently boosted at the same time.
The original paper reference is cited below:
Infection dynamics in HIV-specific CD4 T cells: Does a CD4 T cell boost benefit the host or the virus?, Dominik Wodarz and Dean H. Hamer, 2007, Mathematical Biosciences PubMed ID: 17379260